zdhhc18b, zinc finger, DHHC-type containing 18b (Danio rerio)
============================================================

Lipid-related gene in the LIPID MAPS Proteome Database (LMP011588). Gene ID 334383. UniProt Q7ZVN4.

Synonyms: fi45c03; zgc:55843; wu:fi45c03; wu:fj48h10
Catalytic Activity: Palmitoyl-CoA + [protein]-L-cysteine = [protein]-S-palmitoyl-L-cysteine + CoA.
Similarity: Belongs to the DHHC palmitoyltransferase family.
Similarity: Contains 1 DHHC-type zinc finger.
Similarity: Contains DHHC-type zinc finger.
GO function: protein-cysteine S-palmitoyltransferase activity (IEA); zinc ion binding (IEA)
GO component: integral component of membrane (IEA)
Domains: Zinc finger, DHHC-type, palmitoyltransferase